RNF2
Type: protein
Organism: Homo sapiens
Identifier: Q99496
Protein name: E3 ubiquitin-protein ligase RING2

Curated causal relations that act on it:
- BCOR (BCL-6 corepressor) up-regulates the activity of RNF2 by binding.
  Evidence (PMID 17296600; Homo sapiens): BcoR and Fbxl10/Jhdm1B are among the most abundant Ring1B/Rnf2 interactors identified with the highest confidence, and their association has been validated by coimmunoprecipitation studies; hence we call this the Fbxl10-BcoR complex. In summary, we have widened the set of multiprotein complexes containing the Polycomb group protein Ring1B/Rnf2. The new interactors contain protein motifs whose enzymatic activities and binding properties would expand the regulatory potential and gene target diversity of Ring1B/Rnf2 complexes in terms of recruitment to and modification of chromatin
- KDM2B (Lysine-specific demethylase 2B) up-regulates the activity of RNF2 by binding.
  Evidence (PMID 17296600; Homo sapiens): BcoR and Fbxl10/Jhdm1B are among the most abundant Ring1B/Rnf2 interactors identified with the highest confidence, and their association has been validated by coimmunoprecipitation studies; hence we call this the Fbxl10-BcoR complex. The assembly of Fbxl10-BcoR complex(es), the associations among its various subunits, and its functional significance remain to be characterized but are presently under investigation.
- UBAP2L (Ubiquitin-associated protein 2-like) up-regulates the activity of RNF2 by binding.
  Evidence (PMID 25185265; Homo sapiens, HEK-293 cell): UBAP2L associates with BMI1 and RNF2. UBAP2L, BMI1, RNF2, and PHC1 define a novel Polycomb subcomplex
- Ub:E2 (complex: E2 conjugating enzyme, Ubiquitin) up-regulates the activity of RNF2 by ubiquitination.
  Evidence (PMID 34199813; Homo sapiens): The ubiquitination process is mediated sequentially by three classes of enzymes consisting of a Ub-activating enzyme E1, a Ub-conjugating enzyme E2, and a Ub ligase E3. Ub is first activated by E1 in an adenosine 5′-triphosphate (ATP)-dependent manner t